Ortholog: Simplexvirus E3 ubiquitin-protein ligase ICP0
KEGG ortholog K19436
Symbol: ICP0, RL2

[Pathways]
Herpes simplex virus 1 infection (map05168)

[Networks]
Herpes simplex virus 1 (HSV-1) (nt06168)
TLR signaling (nt06517)
CGAS-STING signaling (nt06520)
Apoptosis (nt06524)
HSV ICP0 to TLR2/4-NFKB signaling pathway (N00561)
HSV ICP0 to cGAS-STING signaling pathway (N00570)
HSV ICP0 to crosstalk between extrinsic and intrinsic apoptotic pathways (N00580)
HSV VP16 to Oct-1-mediated transcription (N00588)
HSV ICP0 to p53-mediated transcription (N00592)

[Functional classification]
KEGG Orthology (KO) > Brite Hierarchies > Viral protein families > Viral proteins
Viral proteins > dsDNA viruses > Human herpes simplex virus 1/2

[References]
Lilley CE et al. A viral E3 ligase targets RNF8 and RNF168 to control histone ubiquitination and DNA damage responses. EMBO J 29:943-55 (2010) doi:10.1038/emboj.2009.400
